Transcription factor: GSX2 (GS homeobox 2)
Species: Homo sapiens
Database: CollecTRI
Content: signed transcription factor to target gene interactions collected from curated and text-mined resources

Activated targets (1):
- ALDH1A3 (aldehyde dehydrogenase 1 family member A3): GEREDB; PMID 15269172

Targets with no sign in the literature, counted as activated by default (2):
- INS (insulin): ExTRI; PMID 18274620
- GSX2 (GS homeobox 2): ExTRI; PMID 24834720
